One subsystem of Plata2010_P_falciparum_iTH366 (BioModels MODEL1007060000), a genome-scale metabolic model of Plasmodium falciparum: 12 reactions and 10 genes.

1. Triose-phosphate_isomerase, EC 5.3.1.1
   Dihydroxyacetone phosphate <-> Glyceraldehyde 3 phosphate  (cytosol)
   Genes: PF14_0378

2. Triose-phosphate_isomerase, EC 5.3.1.1
   Dihydroxyacetone phosphate <-> Glyceraldehyde 3 phosphate  (apicoplast)
   Genes: PFC0831w

3. 1-deoxy-D-xylulose-5-phosphate_synthase, EC 2.2.1.7
   Glyceraldehyde 3 phosphate + H_H + Pyruvate_C3H3O3 -> CO2_CO2 + 1 deoxy D xylulose 5 phosphate  (apicoplast)
   Genes: MAL13P1_186

4. 1-deoxy-D-xylulose-5-phosphate_reductoisomerase, EC 1.1.1.267
   1 deoxy D xylulose 5 phosphate + H_H + Nicotinamide adenine dinucleotide phosphate reduced -> 2 C methyl D erythritol 4 phosphate + Nicotinamide adenine dinucleotide phosphate  (apicoplast)
   Genes: PF14_0641

5. 2-C-methyl-D-erythritol 4-phosphate cytidylyltransferase, EC 2.7.7.60
   2 C methyl D erythritol 4 phosphate + CTP_C9H12N3O14P3 + H_H -> 4 cytidine 5 diphospho 2 C methyl D erythritol + Diphosphate_HO7P2  (apicoplast)
   Genes: PFA0340w

6. 4-(cytidine 5'-diphospho)-2-C-methyl-D-erythritol kinase, EC 2.7.1.148
   4 cytidine 5 diphospho 2 C methyl D erythritol + ATP_C10H12N5O13P3 -> 2 phospho 4 cytidine 5 diphospho 2 C methyl D erythritol + ADP_C10H12N5O10P2 + H_H  (apicoplast)
   Genes: PFE0150c

7. 2-C-methyl-D-erythritol 2,4-cyclodiphosphate synthase, EC 4.6.1.12
   2 phospho 4 cytidine 5 diphospho 2 C methyl D erythritol -> 2 C methyl D erythritol 2 4 cyclodiphosphate + CMP_C9H12N3O8P  (apicoplast)
   Genes: PFB0420w

8. MECDPDH2_ap, EC 1.17.7.1
   2 C methyl D erythritol 2 4 cyclodiphosphate + Nicotinamide adenine dinucleotide phosphate reduced -> 1 hydroxy 2 methyl 2 E butenyl 4 diphosphate + H2O_H2O + Nicotinamide adenine dinucleotide phosphate  (apicoplast)
   Genes: PF10_0221

9. 4-hydroxy-3-methylbut-2-enyl diphosphate reductase, EC 1.17.1.2
   H_H + 1 hydroxy 2 methyl 2 E butenyl 4 diphosphate + Nicotinamide adenine dinucleotide phosphate reduced -> Dimethylallyl diphosphate + H2O_H2O + Nicotinamide adenine dinucleotide phosphate  (apicoplast)
   Genes: PFA0225w

10. 4-hydroxy-3-methylbut-2-enyl diphosphate reductase, EC 1.17.1.2
   H_H + 1 hydroxy 2 methyl 2 E butenyl 4 diphosphate + Nicotinamide adenine dinucleotide phosphate reduced -> H2O_H2O + Isopentenyl diphosphate + Nicotinamide adenine dinucleotide phosphate  (apicoplast)
   Genes: PFA0225w

11. pyruvate_kinase, EC 2.7.1.40
   ADP_C10H12N5O10P2 + H_H + Phosphoenolpyruvate_C3H2O6P -> ATP_C10H12N5O13P3 + Pyruvate_C3H3O3  (apicoplast)
   Genes: PF10_0363

12. pyruvate_kinase, EC 2.7.1.40
   ADP_C10H12N5O10P2 + H_H + Phosphoenolpyruvate_C3H2O6P -> ATP_C10H12N5O13P3 + Pyruvate_C3H3O3  (cytosol)

Subsystem: Lipids IsoprenoidsMetabolism